Ortholog: chromatin structure-remodeling complex protein RSC14
KEGG ortholog K11764
Symbol: LDB7, RSC14

[Genes in model organisms]
  Saccharomyces cerevisiae (budding yeast): LDB7
